Text mining of the figure suggests these Homo sapiens genes: SPTB, CPSF1, PRRC2A, DDX39B, PIGT, RBM39, TRPC5, GPAA1, SRPK2, MYPN, DES, NEB, POLK, SYNE1, APC, UPF3A, EIF3E, HIPK2, MAD2L2, RNPS1, SRSF6, TP53, C1QBP, CCL28, P4HA2, SETDB1, ALYREF, PTEN, BCR, LPL, MAX, MNT, TRPC3, PRMT2, TTN, POLE4, HTT

Caption: Hotnet2 pathway analysis including resistant CNV and resistant mutations (P < .01). Sub-network consists of 65 genes connected by 68 curated protein interactions constructed from consensus of mutation and CN gain, loss, and LOH. Table shows 20 sub-network genes with the highest frequency of resistant variants across patients.
Paper: Rectal cancer sub-clones respond differentially to neoadjuvant therapy. Lynn M Frydrych, et al. Neoplasia. 2019 Oct;21(10):1051-1062. PMC6745489, F5
Pathway figure: Rectal cancer sub-clones respond differentially to neoadjuvant therapy
